Ortholog: beta-lactamase class C
KEGG ortholog K01467
Symbol: ampC
EC: 3.5.2.6

[Reactions catalysed]
- Penicillin + H2O <=> Penicilloic acid (R06363)

[Pathways]
- beta-Lactam resistance (map01501)
- Two-component system (map02020)

[Functional classification]
- Enzymes > 3. Hydrolases > 3.5  Acting on carbon-nitrogen bonds, other than peptide bonds > 3.5.2  In cyclic amides > 3.5.2.6  beta-lactamase

[Genes in model organisms]
- Escherichia coli K-12 MG1655: ampC

[Cross-references]
- COG: COG1680
- GO: 0008800
